Fatty acid-binding protein, liver (gene FABP1, UniProt P80425, BMDBP02601)

Organism: Bos taurus
Type: enzyme
General function: Involved in lipid binding
Specific function: Plays a role in lipoprotein-mediated cholesterol uptake in hepatocytes. Binds cholesterol. Binds free fatty acids and their coenzyme A derivatives, bilirubin, and some other small molecules in the cytoplasm. May be involved in intracellular lipid transport.

Associated metabolites:
Bilirubin